EC 6.1.1.17: glutamate--tRNA ligase (part 1 of 2)

Other names: glutamic acid translase; glutamyl-tRNA synthetase
Class: Ligases (EC 6.-.-.-) > Forming carbon-oxygen bonds (EC 6.1.-.-) > Ligases forming aminoacyl-tRNA and related compounds (EC 6.1.1.-)
Reaction catalysed:
- tRNA(Glu) + L-glutamate + ATP = L-glutamyl-tRNA(Glu) + AMP + diphosphate
Rhea reactions: tRNA(Glu) + L-glutamate + ATP = L-glutamyl-tRNA(Glu) + AMP + diphosphate (RHEA:23540)
Cofactors recorded on its proteins: Zn(2+) (174)

Swiss-Prot proteins (886 in 767 organisms):
- Acaryochloris marina (strain MBIC 11017): gltX (B0C8D6)
- Acetivibrio thermocellus (strain ATCC 27405 / DSM 1237 / JCM 9322 / NBRC 103400 / NCIMB 10682 / NRRL B-4536 / VPI 7372) (Clostridium thermocellum): gltX (A3DD54)
- Acholeplasma laidlawii (strain PG-8A): gltX (A9NEI5)
- Acidiphilium cryptum (strain JF-5): gltX1 (A5FZX8), gltX2 (A5G1Y4)
- Acidithiobacillus ferrooxidans (strain ATCC 53993 / BNL-5-31) (Leptospirillum ferrooxidans (ATCC 53993)): gltX1 (B5EMF9), gltX2 (B5EL11)
- Acidothermus cellulolyticus (strain ATCC 43068 / DSM 8971 / 11B): gltX (A0LSS7)
- Acidovorax sp. (strain JS42): gltX (A1W9F0)
- Acinetobacter baumannii (strain ACICU): gltX (B2I0L0)
- Acinetobacter baumannii (strain AYE): gltX (B0V8Q3)
- Acinetobacter baumannii (strain SDF): gltX (B0VPF6)
- Acinetobacter baylyi (strain ATCC 33305 / BD413 / ADP1): gltX (Q6F7C8)
- Actinobacillus pleuropneumoniae serotype 3 (strain JL03): gltX (B0BQK7)
- Actinobacillus pleuropneumoniae serotype 5b (strain L20): gltX (A3N1S5)
- Actinobacillus pleuropneumoniae serotype 7 (strain AP76): gltX (B3H248)
- Actinobacillus succinogenes (strain ATCC 55618 / DSM 22257 / CCUG 43843 / 130Z): gltX (A6VLT3)
- Aeromonas hydrophila subsp. hydrophila (strain ATCC 7966 / DSM 30187 / BCRC 13018 / CCUG 14551 / JCM 1027 / KCTC 2358 / NCIMB 9240 / NCTC 8049): gltX (A0KNT0)
- Aeromonas salmonicida (strain A449): gltX (A4SJD4)
- Aeropyrum pernix (strain ATCC 700893 / DSM 11879 / JCM 9820 / NBRC 100138 / K1): gltX (Q9Y9H1)
- Afipia carboxidovorans (strain ATCC 49405 / DSM 1227 / KCTC 32145 / OM5) (Oligotropha carboxidovorans): gltX (B6JH82)
- Agrobacterium fabrum (strain C58 / ATCC 33970) (Agrobacterium tumefaciens (strain C58)): gltX (Q8U7H5)
- Akkermansia muciniphila (strain ATCC BAA-835 / DSM 22959 / JCM 33894 / BCRC 81048 / CCUG 64013 / CIP 107961 / Muc): gltX (B2UN91)
- Albidiferax ferrireducens (strain ATCC BAA-621 / DSM 15236 / T118) (Rhodoferax ferrireducens): gltX (Q21V06)
- Alcanivorax borkumensis (strain ATCC 700651 / DSM 11573 / NCIMB 13689 / SK2): gltX (Q0VPE1)
- Aliarcobacter butzleri (strain RM4018) (Arcobacter butzleri): gltX1 (A8EQW9), gltX2 (A8EU50)
- Aliivibrio fischeri (strain ATCC 700601 / ES114) (Vibrio fischeri): gltX (Q5E3L4)
- Aliivibrio fischeri (strain MJ11) (Vibrio fischeri): gltX (B5FGU2)
- Aliivibrio salmonicida (strain LFI1238) (Vibrio salmonicida (strain LFI1238)): gltX (B6EJQ3)
- Alkalilimnicola ehrlichii (strain ATCC BAA-1101 / DSM 17681 / MLHE-1): gltX1 (Q0A936), gltX2 (Q0A7N2)
- Alkaliphilus metalliredigens (strain QYMF): gltX (A6TWK7)
- Alkaliphilus oremlandii (strain OhILAs) (Clostridium oremlandii (strain OhILAs)): gltX (A8MLB5)
- Amoebophilus asiaticus (strain 5a2): gltX (B3ERQ7)
- Anaeromyxobacter dehalogenans (strain 2CP-C): gltX (Q2IL38)
- Anaeromyxobacter sp. (strain Fw109-5): gltX (A7H9S6)
- Anaeromyxobacter sp. (strain K): gltX (B4UI79)
- Anaplasma marginale (strain St. Maries): gltX1 (Q5PBW1), gltX2 (Q5PAG8)
- Anaplasma phagocytophilum (strain HZ): gltX1 (Q2GLP6), gltX2 (Q2GKT8)
- Aquifex aeolicus (strain VF5): gltX (O67271)
- Arabidopsis thaliana (Mouse-ear cress): At5g26710 (O82462), OVA3 (Q9FEA2)
- Archaeoglobus fulgidus (strain ATCC 49558 / DSM 4304 / JCM 9628 / NBRC 100126 / VC-16): gltX (O29979)
- Aromatoleum aromaticum (strain DSM 19018 / LMG 30748 / EbN1) (Azoarcus sp. (strain EbN1)): gltX (Q5NY25)
- Arthrobacter sp. (strain FB24): gltX (A0JXY5)
- Aster yellows witches'-broom phytoplasma (strain AYWB): gltX (Q2NIP6)
- Azoarcus olearius: gltX (A1K5J1)
- Azobacteroides pseudotrichonymphae genomovar. CFP2: gltX (B6YQF6)
- Azorhizobium caulinodans (strain ATCC 43989 / DSM 5975 / JCM 20966 / LMG 6465 / NBRC 14845 / NCIMB 13405 / ORS 571): gltX (A8I819)
- Azospirillum brasilense: gltX (P45631)
- Bacillus anthracis: gltX (Q81VV3)
- Bacillus cereus (strain ATCC 10987 / NRS 248): gltX (Q73FB9)
- Bacillus cereus (strain ATCC 14579 / DSM 31 / CCUG 7414 / JCM 2152 / NBRC 15305 / NCIMB 9373 / NCTC 2599 / NRRL B-3711): gltX (Q81J61)
- Bacillus cereus (strain ZK / E33L): gltX (Q63HB2)
- Bacillus cytotoxicus (strain DSM 22905 / CIP 110041 / 391-98 / NVH 391-98): gltX (A7GJZ9)
- Bacillus licheniformis (strain ATCC 14580 / DSM 13 / JCM 2505 / CCUG 7422 / NBRC 12200 / NCIMB 9375 / NCTC 10341 / NRRL NRS-1264 / Gibson 46): gltX (Q65PD0)
- Bacillus mycoides (strain KBAB4) (Bacillus weihenstephanensis): gltX (A9VNA0)
- Bacillus pumilus (strain SAFR-032): gltX (A8F960)
- Bacillus subtilis (strain 168): gltX (P22250)
- Bacillus thuringiensis (strain Al Hakam): gltX (A0R8F9)
- Bacillus thuringiensis subsp. konkukian (strain 97-27): gltX (Q6HPT0)
- Bacillus velezensis (strain DSM 23117 / BGSC 10A6 / LMG 26770 / FZB42) (Bacillus amyloliquefaciens subsp. plantarum): gltX (A7Z0L4)
- Bacteroides fragilis (strain ATCC 25285 / DSM 2151 / CCUG 4856 / JCM 11019 / LMG 10263 / NCTC 9343 / Onslow / VPI 2553 / EN-2): gltX (Q5L883)
- Bacteroides fragilis (strain YCH46): gltX (Q64NI3)
- Bacteroides thetaiotaomicron (strain ATCC 29148 / DSM 2079 / JCM 5827 / CCUG 10774 / NCTC 10582 / VPI-5482 / E50): gltX (Q8A455)
- Bartonella bacilliformis (strain ATCC 35685 / KC583 / Herrer 020/F12,63): gltX1 (A1USF5), gltX2 (A1USG2)
- Bartonella henselae (strain ATCC 49882 / DSM 28221 / CCUG 30454 / Houston 1) (Rochalimaea henselae): gltX1 (Q6G3V8), gltX2 (Q6G3V1)
- Bartonella quintana (strain Toulouse) (Rochalimaea quintana): gltX1 (Q6FZP6), gltX2 (Q6FZN9)
- Bartonella tribocorum (strain DSM 28219 / CCUG 45778 / CIP 105476 / IBS 506): gltX1 (A9ISQ6), gltX2 (A9ISS8)
- Baumannia cicadellinicola subsp. Homalodisca coagulata: gltX (Q1LT18)
- Bdellovibrio bacteriovorus (strain ATCC 15356 / DSM 50701 / NCIMB 9529 / HD100): gltX (Q6MKR6)
- Beijerinckia indica subsp. indica (strain ATCC 9039 / DSM 1715 / NCIMB 8712): gltX1 (B2IKL1), gltX2 (B2IGY0)
- Bifidobacterium adolescentis (strain ATCC 15703 / DSM 20083 / NCTC 11814 / E194a): gltX (A0ZZS4)
- Bifidobacterium longum (strain DJO10A): gltX (B3DU87)
- Bifidobacterium longum (strain NCC 2705): gltX (Q8G709)
- Blochmanniella floridana: gltX (Q7VRU3)
- Blochmanniella pennsylvanica (strain BPEN): gltX (Q492G6)
- Bordetella avium (strain 197N): gltX (Q2KUY9)
- Bordetella bronchiseptica (strain ATCC BAA-588 / NCTC 13252 / RB50) (Alcaligenes bronchisepticus): gltX (Q7WFA9)
- Bordetella parapertussis (strain 12822 / ATCC BAA-587 / NCTC 13253): gltX (Q7W3X9)
- Bordetella pertussis (strain Tohama I / ATCC BAA-589 / NCTC 13251): gltX (Q7VUU5)
- Bordetella petrii (strain ATCC BAA-461 / DSM 12804 / CCUG 43448 / CIP 107267 / Se-1111R): gltX (A9I219)
- Borrelia duttonii (strain Ly): gltX (B5RLR1)
- Borrelia garinii subsp. bavariensis (strain ATCC BAA-2496 / DSM 23469 / PBi) (Borreliella bavariensis): gltX (Q661P7)
- Borrelia hermsii (strain HS1 / DAH): gltX (B2S076)
- Borrelia recurrentis (strain A1): gltX (B5RRI1)
- Borreliella afzelii (strain PKo) (Borrelia afzelii): gltX (Q0SNE1)
- Borreliella burgdorferi (strain ATCC 35210 / DSM 4680 / CIP 102532 / B31) (Borrelia burgdorferi): gltX (O51345)
- Bradyrhizobium diazoefficiens (strain JCM 10833 / BCRC 13528 / IAM 13628 / NBRC 14792 / USDA 110): gltX (Q89KR5)
- Bradyrhizobium sp. (strain BTAi1 / ATCC BAA-1182): gltX (A5EK39)
- Bradyrhizobium sp. (strain ORS 278): gltX (A4YVF1)
- Brucella abortus (strain 2308): gltX1 (Q2YQ56), gltX2 (Q2YRQ9)
- Brucella abortus (strain S19): gltX1 (B2S5M8), gltX2 (B2S5Z7)
- Brucella abortus biovar 1 (strain 9-941): gltX1 (Q57DB3), gltX2 (Q57CZ2)
- Brucella anthropi (strain ATCC 49188 / DSM 6882 / CCUG 24695 / JCM 21032 / LMG 3331 / NBRC 15819 / NCTC 12168 / Alc 37) (Ochrobactrum anthropi): gltX1 (A6X0K5), gltX2 (A6X0R0)
- Brucella canis (strain ATCC 23365 / NCTC 10854 / RM-666): gltX1 (A9MB31), gltX2 (A9M5G0)
- Brucella melitensis biotype 1 (strain ATCC 23456 / CCUG 17765 / NCTC 10094 / 16M): gltX1 (Q8YHG4), gltX2 (Q8YH36)
- Brucella ovis (strain ATCC 25840 / 63/290 / NCTC 10512): gltX1 (A5VQF9), gltX2 (A5VQR9)
- Brucella suis (strain ATCC 23445 / NCTC 10510): gltX1 (B0CGG7), gltX2 (B0CGU5)
- Brucella suis biovar 1 (strain 1330): gltX1 (Q8G0S1), gltX2 (Q8G0E8)
- Buchnera aphidicola subsp. Acyrthosiphon pisum (strain APS) (Acyrthosiphon pisum symbiotic bacterium): gltX (P57173)
- Buchnera aphidicola subsp. Baizongia pistaciae (strain Bp): gltX (P59423)
- Buchnera aphidicola subsp. Cinara cedri (strain Cc): gltX (Q058C8)
- Buchnera aphidicola subsp. Schizaphis graminum (strain Sg): gltX (Q8KA47)
- Burkholderia ambifaria (strain ATCC BAA-244 / DSM 16087 / CCUG 44356 / LMG 19182 / AMMD) (Burkholderia cepacia (strain AMMD)): gltX (Q0BDX9)
- Burkholderia ambifaria (strain MC40-6): gltX (B1YSK3)
- Burkholderia cenocepacia (strain ATCC BAA-245 / DSM 16553 / LMG 16656 / NCTC 13227 / J2315 / CF5610) (Burkholderia cepacia (strain J2315)): gltX (B4ECR7)
- Burkholderia cenocepacia (strain HI2424): gltX (A0K8I0)
- Burkholderia lata (strain ATCC 17760 / DSM 23089 / LMG 22485 / NCIMB 9086 / R18194 / 383): gltX (Q39F07)
- Burkholderia mallei (strain ATCC 23344): gltX (Q62J82)
- Burkholderia mallei (strain NCTC 10229): gltX (A2SB31)
- Burkholderia mallei (strain NCTC 10247): gltX (A3MKY8)
- Burkholderia mallei (strain SAVP1): gltX (A1V5B3)
- Burkholderia multivorans (strain ATCC 17616 / 249): gltX (A9AHQ3)
- Burkholderia orbicola (strain AU 1054): gltX (Q1BHL9)
- Burkholderia orbicola (strain MC0-3): gltX (B1JUI6)
- Burkholderia pseudomallei (strain 1106a): gltX (A3NWS4)
- Burkholderia pseudomallei (strain 1710b): gltX (Q3JQY8)
- Burkholderia pseudomallei (strain 668): gltX (A3NAZ3)
- Burkholderia pseudomallei (strain K96243): gltX (Q63SX4)
- Burkholderia thailandensis (strain ATCC 700388 / DSM 13276 / CCUG 48851 / CIP 106301 / E264): gltX (Q2SX36)
- Burkholderia vietnamiensis (strain G4 / LMG 22486) (Burkholderia cepacia (strain R1808)): gltX (A4JFB2)
- Caldanaerobacter subterraneus subsp. tengcongensis (strain DSM 15242 / JCM 11007 / NBRC 100824 / MB4) (Thermoanaerobacter tengcongensis): gltX1 (Q8RB93), gltX2 (Q8R7T1)
- Caldicellulosiruptor saccharolyticus (strain ATCC 43494 / DSM 8903 / Tp8T 6331): gltX1 (A4XHE0), gltX2 (A4XLI3)
- Caldivirga maquilingensis (strain ATCC 700844 / DSM 13496 / JCM 10307 / IC-167): gltX (A8M9D7)
- Campylobacter concisus (strain 13826): gltX1 (A7ZCB6), gltX2 (A7ZFB9)
- Campylobacter curvus (strain 525.92): gltX1 (A7GXI1), gltX2 (A7H0G1)
- Campylobacter fetus subsp. fetus (strain 82-40): gltX1 (A0RM82), gltX2 (A0RR62)
- Campylobacter hominis (strain ATCC BAA-381 / DSM 21671 / CCUG 45161 / LMG 19568 / NCTC 13146 / CH001A): gltX1 (A7HZN3), gltX2 (A7I338)
- Campylobacter jejuni (strain RM1221): gltX1 (Q5HUV1), gltX2 (Q5HTB9)
- Campylobacter jejuni subsp. doylei (strain ATCC BAA-1458 / RM4099 / 269.97): gltX1 (A7H295), gltX2 (A7H3M3)
- Campylobacter jejuni subsp. jejuni serotype O:2 (strain ATCC 700819 / NCTC 11168): gltX1 (Q9PP78), gltX2 (O52914)
- Campylobacter jejuni subsp. jejuni serotype O:23/36 (strain 81-176): gltX1 (A1VZI8), gltX2 (A1W0S2)
- Campylobacter jejuni subsp. jejuni serotype O:6 (strain 81116 / NCTC 11828): gltX1 (A8FLQ4), gltX2 (A8FMZ3)
- Carboxydothermus hydrogenoformans (strain ATCC BAA-161 / DSM 6008 / Z-2901): gltX (Q3A9N9)
- Caulobacter sp. (strain K31): gltX (B0SZ02)
- Caulobacter vibrioides (strain ATCC 19089 / CIP 103742 / CB 15) (Caulobacter crescentus): gltX (Q9A721)
- Cellvibrio japonicus (strain Ueda107) (Pseudomonas fluorescens subsp. cellulosa): gltX (B3PD15)
- Cenarchaeum symbiosum (strain A): gltX (A0RY20)
- Cereibacter sphaeroides (strain ATCC 17023 / DSM 158 / JCM 6121 / CCUG 31486 / LMG 2827 / NBRC 12203 / NCIMB 8253 / ATH 2.4.1.) (Rhodobacter sphaeroides): gltX1 (Q9ZFA3), gltX2 (Q3IZQ8)
- Cereibacter sphaeroides (strain ATCC 17025 / ATH 2.4.3) (Rhodobacter sphaeroides): gltX1 (A4WPH4), gltX2 (A4WX62)
- Cereibacter sphaeroides (strain ATCC 17029 / ATH 2.4.9) (Rhodobacter sphaeroides): gltX1 (A3PHK2), gltX2 (A3PMJ1)
- Chelativorans sp. (strain BNC1): gltX1 (Q11I44), gltX2 (Q11HT5)
- Chlamydia abortus (strain DSM 27085 / S26/3) (Chlamydophila abortus): gltX (Q5L6T4)
- Chlamydia caviae (strain ATCC VR-813 / DSM 19441 / 03DC25 / GPIC) (Chlamydophila caviae): gltX (P59690)
- Chlamydia felis (strain Fe/C-56) (Chlamydophila felis): gltX (Q253E2)
- Chlamydia muridarum (strain MoPn / Nigg): gltX (Q9PJU7)
- Chlamydia pneumoniae (Chlamydophila pneumoniae): gltX (Q9Z7Z3)
- Chlamydia trachomatis serovar A (strain ATCC VR-571B / DSM 19440 / HAR-13): gltX (Q3KLQ4)
- Chlamydia trachomatis serovar D (strain ATCC VR-885 / DSM 19411 / UW-3/Cx): gltX (O84451)
- Chlamydia trachomatis serovar L2 (strain ATCC VR-902B / DSM 19102 / 434/Bu): gltX (B0B818)
- Chlamydia trachomatis serovar L2b (strain UCH-1/proctitis): gltX (B0BC83)
- Chlamydophila psittaci (strain ATCC VR-125 / 6BC) (Chlamydia psittaci): gltX (P59691)
- Chlorobaculum parvum (strain DSM 263 / NCIMB 8327) (Chlorobium vibrioforme subsp. thiosulfatophilum): gltX (B3QQC6)
- Chlorobaculum tepidum (strain ATCC 49652 / DSM 12025 / NBRC 103806 / TLS) (Chlorobium tepidum): gltX (Q9F724)
- Chlorobium chlorochromatii (strain CaD3): gltX (Q3ATL0)
- Chlorobium limicola (strain DSM 245 / NBRC 103803 / 6330): gltX (B3EFG9)
- Chlorobium luteolum (strain DSM 273 / BCRC 81028 / 2530) (Pelodictyon luteolum): gltX (Q3B256)
- Chlorobium phaeobacteroides (strain BS1): gltX (B3EMG1)
- Chlorobium phaeobacteroides (strain DSM 266 / SMG 266 / 2430): gltX (A1BDK8)
- Chlorobium phaeovibrioides (strain DSM 265 / 1930) (Prosthecochloris vibrioformis (strain DSM 265)): gltX (A4SGA5)
- Chloroflexus aurantiacus (strain ATCC 29366 / DSM 635 / J-10-fl): gltX (A9WAX3)
- Chloroherpeton thalassium (strain ATCC 35110 / GB-78): gltX (B3QYR1)
- Christiangramia forsetii (strain DSM 17595 / CGMCC 1.15422 / KT0803) (Gramella forsetii): gltX (A0M6K0)
- Chromobacterium violaceum (strain ATCC 12472 / DSM 30191 / JCM 1249 / CCUG 213 / NBRC 12614 / NCIMB 9131 / NCTC 9757 / MK): gltX (Q7NWP4)
- Chromohalobacter israelensis (strain ATCC BAA-138 / DSM 3043 / CIP 106854 / NCIMB 13768 / 1H11) (Chromohalobacter salexigens): gltX (Q1QY92)
- Citrifermentans bemidjiense (strain ATCC BAA-1014 / DSM 16622 / JCM 12645 / Bem) (Geobacter bemidjiensis): gltX (B5EEE6)
- Citrobacter koseri (strain ATCC BAA-895 / CDC 4225-83 / SGSC4696): gltX (A8ADJ2)
- Clavibacter michiganensis subsp. michiganensis (strain NCPPB 382): gltX (A5CPZ8)
- Clavibacter sepedonicus (Clavibacter michiganensis subsp. sepedonicus): gltX (B0RIP8)
- Clostridioides difficile (strain 630) (Peptoclostridium difficile): gltX (Q18CD6)
- Clostridium acetobutylicum (strain ATCC 824 / DSM 792 / JCM 1419 / IAM 19013 / LMG 5710 / NBRC 13948 / NRRL B-527 / VKM B-1787 / 2291 / W): gltX (Q97KC9)
- Clostridium beijerinckii (strain ATCC 51743 / NCIMB 8052) (Clostridium acetobutylicum): gltX (A6LTC5)
- Clostridium botulinum (strain ATCC 19397 / Type A): gltX (A7FSY9)
- Clostridium botulinum (strain Alaska E43 / Type E3): gltX (B2V5H4)
- Clostridium botulinum (strain Eklund 17B / Type B): gltX (B2TND7)
- Clostridium botulinum (strain Hall / ATCC 3502 / NCTC 13319 / Type A): gltX (A5I0T6)
- Clostridium botulinum (strain Langeland / NCTC 10281 / Type F): gltX (A7GCD9)
- Clostridium botulinum (strain Loch Maree / Type A3): gltX (B1KYV1)
- Clostridium botulinum (strain Okra / Type B1): gltX (B1IIG7)
- Clostridium kluyveri (strain ATCC 8527 / DSM 555 / NBRC 12016 / NCIMB 10680 / K1): gltX (A5N867)
- Clostridium novyi (strain NT): gltX (A0PZ93)
- Clostridium perfringens (strain 13 / Type A): gltX (Q8XLP3)
- Clostridium perfringens (strain ATCC 13124 / DSM 756 / JCM 1290 / NCIMB 6125 / NCTC 8237 / Type A): gltX (Q0TRN9)
- Clostridium perfringens (strain SM101 / Type A): gltX (Q0SU18)
- Clostridium tetani (strain Massachusetts / E88): gltX (Q896M5)
- Colwellia psychrerythraea (strain 34H / ATCC BAA-681) (Vibrio psychroerythus): gltX (Q47Z58)
- Coprothermobacter proteolyticus (strain ATCC 35245 / DSM 5265 / OCM 4 / BT): gltX (B5Y7R0)
- Corynebacterium diphtheriae (strain ATCC 700971 / NCTC 13129 / Biotype gravis): gltX (Q6NHM1)
- Corynebacterium efficiens (strain DSM 44549 / YS-314 / AJ 12310 / JCM 11189 / NBRC 100395): gltX (Q8FPU9)
- Corynebacterium glutamicum (strain ATCC 13032 / DSM 20300 / JCM 1318 / BCRC 11384 / CCUG 27702 / LMG 3730 / NBRC 12168 / NCIMB 10025 / NRRL B-2784 / 534): gltX (Q8NQX9)
- Corynebacterium glutamicum (strain R): gltX (A4QDQ6)
- Corynebacterium jeikeium (strain K411): gltX (Q4JUQ7)
- Corynebacterium urealyticum (strain ATCC 43042 / DSM 7109): gltX (B1VG41)
- Coxiella burnetii (strain CbuG_Q212) (Coxiella burnetii (strain Q212)): gltX1 (B6IZ09), gltX2 (B6J2J3)
- Coxiella burnetii (strain CbuK_Q154) (Coxiella burnetii (strain Q154)): gltX1 (B6J5A0), gltX2 (B6J4I8)
- Coxiella burnetii (strain Dugway 5J108-111): gltX1 (A9KBJ3), gltX2 (A9KD63)
- Coxiella burnetii (strain RSA 331 / Henzerling II): gltX1 (A9NAJ6), gltX2 (A9N925)
- Coxiella burnetii (strain RSA 493 / Nine Mile phase I): gltX1 (Q83EV3), gltX2 (Q83BL6)
- Cricetulus griseus (Chinese hamster) (Cricetulus barabensis griseus): EPRS1 (Q7SIA2)
- Crocosphaera subtropica (strain ATCC 51142 / BH68) (Cyanothece sp. (strain ATCC 51142)): gltX (B1WYU1)
- Cronobacter sakazakii (strain ATCC BAA-894) (Enterobacter sakazakii): gltX (A7MKV5)
- Cupriavidus metallidurans (strain ATCC 43123 / DSM 2839 / NBRC 102507 / CH34) (Ralstonia metallidurans): gltX (Q1LLF7)
- Cupriavidus necator (strain ATCC 17699 / DSM 428 / KCTC 22496 / NCIMB 10442 / H16 / Stanier 337) (Ralstonia eutropha): gltX (Q0K926)
- Cupriavidus pinatubonensis (strain JMP 134 / LMG 1197) (Cupriavidus necator (strain JMP 134)): gltX (Q46ZE6)
- Cupriavidus taiwanensis (strain DSM 17343 / BCRC 17206 / CCUG 44338 / CIP 107171 / LMG 19424 / R1) (Ralstonia taiwanensis (strain LMG 19424)): gltX (B3R1N9)
- Cutibacterium acnes (strain DSM 16379 / KPA171202) (Propionibacterium acnes): gltX (Q6A6M1)
- Cytophaga hutchinsonii (strain ATCC 33406 / DSM 1761 / CIP 103989 / NBRC 15051 / NCIMB 9469 / D465): gltX (Q11PQ4)
- Danio rerio (Zebrafish) (Brachydanio rerio): ears2 (Q0P499)
- Dechloromonas aromatica (strain RCB): gltX (Q47GG0)
- Dehalococcoides mccartyi (strain ATCC BAA-2100 / JCM 16839 / KCTC 5957 / BAV1): gltX (A5FPX2)
- Dehalococcoides mccartyi (strain ATCC BAA-2266 / KCTC 15142 / 195) (Dehalococcoides ethenogenes (strain 195)): gltX (Q3Z6S3)
- Dehalococcoides mccartyi (strain CBDB1): gltX (Q3ZYP4)
- Deinococcus geothermalis (strain DSM 11300 / CIP 105573 / AG-3a): gltX (Q1IY50)
- Deinococcus radiodurans (strain ATCC 13939 / DSM 20539 / JCM 16871 / CCUG 27074 / LMG 4051 / NBRC 15346 / NCIMB 9279 / VKM B-1422 / R1): gltX (Q9RX30)
- Delftia acidovorans (strain DSM 14801 / SPH-1): gltX (A9BM51)
- Desulfitobacterium hafniense (strain Y51): gltX (Q250Q8)
- Desulforamulus reducens (strain ATCC BAA-1160 / DSM 100696 / MI-1) (Desulfotomaculum reducens): gltX (A4J0Y7)
- Desulforudis audaxviator (strain MP104C): gltX (B1I4Z1)
- Desulfosudis oleivorans (strain DSM 6200 / JCM 39069 / Hxd3) (Desulfococcus oleovorans): gltX (A8ZWA3)
- Desulfotalea psychrophila (strain LSv54 / DSM 12343): gltX (Q6AJL4)
- Dichelobacter nodosus (strain VCS1703A): gltX (A5EV06)
- Dictyoglomus thermophilum (strain ATCC 35947 / DSM 3960 / H-6-12): gltX (B5YEP5)
- Dictyostelium discoideum (Social amoeba): gluS (Q54KB8)
- Dinoroseobacter shibae (strain DSM 16493 / NCIMB 14021 / DFL 12): gltX1 (A8LMK2), gltX2 (A8LIP0)
- Drosophila melanogaster (Fruit fly): GluProRS (P28668)
- Ectopseudomonas mendocina (strain ymp) (Pseudomonas mendocina): gltX (A4XVX2)
- Ehrlichia canis (strain Jake): gltX1 (Q3YS31), gltX2 (Q3YR29)
- Ehrlichia chaffeensis (strain ATCC CRL-10679 / Arkansas): gltX1 (Q2GHQ1), gltX2 (Q2GGL8)
- Ehrlichia ruminantium (strain Gardel): gltX1 (Q5FGB6), gltX2 (Q5FGW4)
- Ehrlichia ruminantium (strain Welgevonden): gltX1 (Q5HAC1), gltX2 (Q5HB98)
- Ehrlichia sennetsu (strain ATCC VR-367 / Miyayama) (Neorickettsia sennetsu): gltX1 (Q2GDP4), gltX2 (Q2GD33)
- Elusimicrobium minutum (strain Pei191): gltX (B2KAV3)
- Encephalitozoon cuniculi (strain GB-M1) (Microsporidian parasite): ECU02_1210 (Q8SSE4)
- Endomicrobium trichonymphae: gltX (B1H0J3)
- Enterobacter sp. (strain 638): gltX (A4WD15)
- Enterococcus faecalis (strain ATCC 700802 / V583): gltX (Q839V7)
- Enterocytozoon bieneusi (strain H348) (Microsporidian parasite): EBI_22577 (A9CSZ1)
- Erwinia tasmaniensis (strain DSM 17950 / CFBP 7177 / CIP 109463 / NCPPB 4357 / Et1/99): gltX (B2VDY5)
- Erythrobacter litoralis (strain HTCC2594): gltX1 (Q2NA91), gltX2 (Q2N5Q3)
- Escherichia coli (strain ATCC 8739 / DSM 1576 / NBRC 3972 / NCIMB 8545 / WDCM 00012 / Crooks): gltX (B1IX65)
- Escherichia coli (strain K12 / DH10B): gltX (B1X9R9)
- Escherichia coli (strain K12): gltX (P04805)
- Escherichia coli (strain SE11): gltX (B6I6U7)
- Escherichia coli (strain SMS-3-5 / SECEC): gltX (B1LMJ5)
- Escherichia coli (strain UTI89 / UPEC): gltX (Q1R8W9)
- Escherichia coli O139:H28 (strain E24377A / ETEC): gltX (A7ZPK7)
- Escherichia coli O157:H7: gltX (Q8XBN2)
- Escherichia coli O157:H7 (strain EC4115 / EHEC): gltX (B5YZV2)
- Escherichia coli O1:K1 / APEC: gltX (A1ADS2)
- Escherichia coli O6:H1 (strain CFT073 / ATCC 700928 / UPEC): gltX (Q8FFC9)
- Escherichia coli O6:K15:H31 (strain 536 / UPEC): gltX (Q0TF64)
- Escherichia coli O9:H4 (strain HS): gltX (A8A2Q2)
- Exiguobacterium artemiae (strain DSM 17290 / CCUG 55495 / CIP 109462 / JCM 13490 / 255-15) (Exiguobacterium sibiricum): gltX (B1YGS7)
- Fervidobacterium nodosum (strain ATCC 35602 / DSM 5306 / Rt17-B1): gltX1 (A7HKV0), gltX2 (A7HL47)
- Finegoldia magna (strain ATCC 29328 / DSM 20472 / WAL 2508) (Peptostreptococcus magnus): gltX (B0S0W2)
- Flavobacterium johnsoniae (strain ATCC 17061 / DSM 2064 / JCM 8514 / BCRC 14874 / CCUG 350202 / NBRC 14942 / NCIMB 11054 / UW101) (Cytophaga johnsonae): gltX (A5FL73)
- Flavobacterium psychrophilum (strain ATCC 49511 / DSM 21280 / CIP 103535 / JIP02/86): gltX (A6H2H7)
- Francisella philomiragia subsp. philomiragia (strain ATCC 25017 / CCUG 19701 / FSC 153 / O#319-036): gltX (B0U106)
- Francisella tularensis subsp. holarctica (strain FTNF002-00 / FTA): gltX (A7N9Q8)
- Francisella tularensis subsp. holarctica (strain LVS): gltX (Q2A5I8)
- Francisella tularensis subsp. holarctica (strain OSU18): gltX (Q0BNU3)
- Francisella tularensis subsp. mediasiatica (strain FSC147): gltX (B2SE01)
- Francisella tularensis subsp. novicida (strain ATCC 15482 / CCUG 33449 / U112): gltX (A0Q4G6)
- Francisella tularensis subsp. tularensis (strain FSC 198): gltX (Q14JD8)
- Francisella tularensis subsp. tularensis (strain SCHU S4 / Schu 4): gltX (Q5NHY6)
- Francisella tularensis subsp. tularensis (strain WY96-3418): gltX (A4IZU9)
- Frankia alni (strain DSM 45986 / CECT 9034 / ACN14a): gltX (Q0RF57)
- Frankia casuarinae (strain DSM 45818 / CECT 9043 / HFP020203 / CcI3): gltX (Q2J816)
- Fusobacterium nucleatum subsp. nucleatum (strain ATCC 25586 / DSM 15643 / BCRC 10681 / CIP 101130 / JCM 8532 / KCTC 2640 / LMG 13131 / VPI 4355): gltX (Q8RDZ8)
- Gallus gallus (Chicken): EARS2 (Q5ZJ66)
- Geobacillus kaustophilus (strain HTA426): gltX (Q5L431)
- Geobacillus stearothermophilus (Bacillus stearothermophilus): gltX (P22249)
- Geobacillus thermodenitrificans (strain NG80-2): gltX (A4IJG6)
- Geobacter metallireducens (strain ATCC 53774 / DSM 7210 / GS-15): gltX (Q39UV7)
- Geobacter sulfurreducens (strain ATCC 51573 / DSM 12127 / PCA): gltX (Q74DU6)
- Geotalea uraniireducens (strain Rf4) (Geobacter uraniireducens): gltX (A5G3W1)
- Gloeobacter violaceus (strain ATCC 29082 / PCC 7421): gltX (Q7NI06)
- Gluconacetobacter diazotrophicus (strain ATCC 49037 / DSM 5601 / CCUG 37298 / CIP 103539 / LMG 7603 / PAl5): gltX1 (A9GZS1), gltX2 (A9HLD9)
- Gluconobacter oxydans (strain 621H) (Gluconobacter suboxydans): gltX1 (Q5FRG7), gltX2 (Q5FQ35)
- Granulibacter bethesdensis (strain ATCC BAA-1260 / CGDNIH1): gltX1 (Q0BTZ0), gltX2 (Q0BS88)
- Haemophilus ducreyi (strain 35000HP / ATCC 700724): gltX (Q7VNZ3)
- Haemophilus influenzae (strain 86-028NP): gltX (Q4QNR5)
- Haemophilus influenzae (strain ATCC 51907 / DSM 11121 / KW20 / Rd): gltX (P43818)
- Haemophilus influenzae (strain PittEE): gltX (A5UAL5)
- Haemophilus influenzae (strain PittGG): gltX (A5UG92)
- Hahella chejuensis (strain KCTC 2396): gltX (Q2SK84)
- Halalkalibacterium halodurans (strain ATCC BAA-125 / DSM 18197 / FERM 7344 / JCM 9153 / C-125) (Bacillus halodurans): gltX (Q9KGF6)
- Haloarcula marismortui (strain ATCC 43049 / DSM 3752 / JCM 8966 / VKM B-1809) (Halobacterium marismortui): gltX (Q5V5N9)
- Halobacterium salinarum (strain ATCC 29341 / DSM 671 / R1): gltX (B0R4Z6)
- Halobacterium salinarum (strain ATCC 700922 / JCM 11081 / NRC-1) (Halobacterium halobium): gltX (Q9HQI1)
- Haloquadratum walsbyi (strain DSM 16790 / HBSQ001): gltX (Q18GA5)
- Halorhodospira halophila (strain DSM 244 / SL1) (Ectothiorhodospira halophila (strain DSM 244 / SL1)): gltX1 (A1WT90), gltX2 (A1WWI7)
- Helicobacter acinonychis (strain Sheeba): gltX1 (Q17WZ1), gltX2 (Q17WW9)
- Helicobacter hepaticus (strain ATCC 51449 / 3B1): gltX1 (Q7VHN8), gltX2 (Q7VIM2)
- Helicobacter pylori (strain ATCC 700392 / 26695) (Campylobacter pylori): gltX1 (P96551)
- Helicobacter pylori (strain DSM 105292 / G27): gltX1 (B5Z6J9), gltX2 (B5Z716)
- Helicobacter pylori (strain HPAG1): gltX1 (Q1CU52), gltX2 (Q1CTM7)
- Helicobacter pylori (strain J99 / ATCC 700824) (Campylobacter pylori J99): gltX1 (Q9ZLZ7)
- Helicobacter pylori (strain P12): gltX1 (B6JL62), gltX2 (B6JLN1)
- Helicobacter pylori (strain Shi470): gltX1 (B2UST7), gltX2 (B2UTI4)
- Heliobacterium modesticaldum (strain ATCC 51547 / Ice1): gltX (B0TBU3)
- Herminiimonas arsenicoxydans: gltX (A4G3S7)
- Herpetosiphon aurantiacus (strain ATCC 23779 / DSM 785 / 114-95): gltX (A9AXJ1)
- Histophilus somni (strain 129Pt) (Haemophilus somnus): gltX (Q0I297)
- Histophilus somni (strain 2336) (Haemophilus somnus): gltX (B0USJ3)
- Homo sapiens (Human): EARS2 (Q5JPH6), EPRS1 (P07814)
- Hordeum vulgare (Barley): Q43768
- Hydrogenobaculum sp. (strain Y04AAS1): gltX (B4U896)
- Hydrogenovibrio crunogenus (strain DSM 25203 / XCL-2) (Thiomicrospira crunogena): gltX (Q31GB2)
- Hyperthermus butylicus (strain DSM 5456 / JCM 9403 / PLM1-5): gltX (A2BK91)
- Hyphomonas neptunium (strain ATCC 15444): gltX1 (Q0C1A6), gltX2 (Q0BZ24)
- Idiomarina loihiensis (strain ATCC BAA-735 / DSM 15497 / L2-TR): gltX (Q5QX98)
- Ignicoccus hospitalis (strain KIN4/I / DSM 18386 / JCM 14125): gltX (A8ABI5)
- Jannaschia sp. (strain CCS1): gltX1 (Q28RA3), gltX2 (Q28L59)
- Janthinobacterium sp. (strain Marseille) (Minibacterium massiliensis): gltX (A6SX06)
- Kineococcus radiotolerans (strain ATCC BAA-149 / DSM 14245 / SRS30216): gltX (A6W7Q5)
- Klebsiella pneumoniae subsp. pneumoniae (strain ATCC 700721 / MGH 78578): gltX (A6TC43)
- Klebsiella variicola (strain 342) (Klebsiella pneumoniae): gltX (B5XVT8)
- Kocuria rhizophila (strain ATCC 9341 / DSM 348 / NBRC 103217 / DC2201): gltX (B2GFK2)
- Korarchaeum cryptofilum (strain OPF8): gltX (B1L5U2)
- Koribacter versatilis (strain Ellin345): gltX1 (Q1IVP4), gltX2 (Q1IVB1)
- Lachnoclostridium phytofermentans (strain ATCC 700394 / DSM 18823 / ISDg) (Clostridium phytofermentans): gltX (A9KRX7)
- Lacticaseibacillus casei (strain BL23) (Lactobacillus casei): gltX (B3WA39)
- Lacticaseibacillus paracasei (strain ATCC 334 / BCRC 17002 / CCUG 31169 / CIP 107868 / KCTC 3260 / NRRL B-441) (Lactobacillus paracasei): gltX (Q035R5)
- Lactiplantibacillus plantarum (strain ATCC BAA-793 / NCIMB 8826 / WCFS1) (Lactobacillus plantarum): gltX (Q88YY0)
- Lactobacillus acidophilus (strain ATCC 700396 / NCK56 / N2 / NCFM): gltX (Q5FM35)
- Lactobacillus delbrueckii subsp. bulgaricus: gltX (O86083)
- Lactobacillus delbrueckii subsp. bulgaricus (strain ATCC 11842 / DSM 20081 / BCRC 10696 / JCM 1002 / NBRC 13953 / NCIMB 11778 / NCTC 12712 / WDCM 00102 / Lb 14): gltX (Q1G8Y5)
- Lactobacillus delbrueckii subsp. bulgaricus (strain ATCC BAA-365 / Lb-18): gltX (Q048S3)
- Lactobacillus gasseri (strain ATCC 33323 / DSM 20243 / BCRC 14619 / CIP 102991 / JCM 1131 / KCTC 3163 / NCIMB 11718 / NCTC 13722 / AM63): gltX (Q045X9)
- Lactobacillus helveticus (strain DPC 4571): gltX (A8YTD2)
- Lactobacillus johnsonii (strain CNCM I-12250 / La1 / NCC 533): gltX (Q74L27)
- Lactococcus lactis subsp. cremoris (strain MG1363): gltX (A2RNK5)
- Lactococcus lactis subsp. cremoris (strain SK11): gltX (Q02W76)
- Lactococcus lactis subsp. lactis (strain IL1403) (Streptococcus lactis): gltX (Q9CDZ7)
- Latilactobacillus sakei subsp. sakei (strain 23K) (Lactobacillus sakei subsp. sakei): gltX (Q38YY5)
- Lawsonia intracellularis (strain PHE/MN1-00): gltX (Q1MR60)
- Legionella pneumophila (strain Corby): gltX (A5ID69)
- Legionella pneumophila (strain Lens): gltX (Q5WVE0)
- Legionella pneumophila (strain Paris): gltX (Q5X3Z5)
- Legionella pneumophila subsp. pneumophila (strain Philadelphia 1 / ATCC 33152 / DSM 7513): gltX (Q5ZU96)
- Leifsonia xyli subsp. xyli (strain CTCB07): gltX (Q6AEQ1)
- Leptospira biflexa serovar Patoc (strain Patoc 1 / ATCC 23582 / Paris): gltX (B0SKQ2)
- Leptospira biflexa serovar Patoc (strain Patoc 1 / Ames): gltX (B0SCM4)
- Leptospira borgpetersenii serovar Hardjo-bovis (strain JB197): gltX (Q04PF0)
- Leptospira borgpetersenii serovar Hardjo-bovis (strain L550): gltX (Q055X5)
- Leptospira interrogans serogroup Icterohaemorrhagiae serovar Lai (strain 56601): gltX (Q8EYM3)
- Leptospira interrogans serogroup Icterohaemorrhagiae serovar copenhageni (strain Fiocruz L1-130): gltX (Q72M46)
- Leptothrix cholodnii (strain ATCC 51168 / LMG 8142 / SP-6) (Leptothrix discophora (strain SP-6)): gltX (B1XY56)
- Leuconostoc citreum (strain KM20): gltX (B1MWU1)
- Leuconostoc mesenteroides subsp. mesenteroides (strain ATCC 8293 / DSM 20343 / BCRC 11652 / CCM 1803 / JCM 6124 / NCDO 523 / NBRC 100496 / NCIMB 8023 / NCTC 12954 / NRRL B-1118 / 37Y): gltX (Q03ZR1)
- Levilactobacillus brevis (strain ATCC 367 / BCRC 12310 / CIP 105137 / JCM 1170 / LMG 11437 / NCIMB 947 / NCTC 947) (Lactobacillus brevis): gltX1 (Q03U68), gltX2 (Q03SU7)
- Ligilactobacillus salivarius (strain UCC118) (Lactobacillus salivarius): gltX (Q1WSS4)
- Limosilactobacillus fermentum (strain NBRC 3956 / LMG 18251) (Lactobacillus fermentum): gltX (B2GAB3)
- Limosilactobacillus reuteri (strain DSM 20016) (Lactobacillus reuteri): gltX (A5VKT4)
- Limosilactobacillus reuteri subsp. reuteri (strain JCM 1112) (Lactobacillus reuteri): gltX (B2G868)
- Listeria innocua serovar 6a (strain ATCC BAA-680 / CLIP 11262): gltX (Q92F38)
- Listeria monocytogenes serotype 4b (strain F2365): gltX (Q724H5)
- Listeria monocytogenes serovar 1/2a (strain ATCC BAA-679 / EGD-e): gltX (Q8YAB3)
- Listeria welshimeri serovar 6b (strain ATCC 35897 / DSM 20650 / CCUG 15529 / CIP 8149 / NCTC 11857 / SLCC 5334 / V8): gltX (A0AF36)
- Lysinibacillus sphaericus (strain C3-41): gltX (B1HNM5)
- Macaca fascicularis (Crab-eating macaque) (Cynomolgus monkey): EARS2 (Q4R4F1)
- Magnetococcus marinus (strain ATCC BAA-1437 / JCM 17883 / MC-1): gltX (A0L669)
- Malacoplasma penetrans (strain HF-2) (Mycoplasma penetrans): gltX (Q8EU94)
- Mannheimia succiniciproducens (strain KCTC 0769BP / MBEL55E): gltX (Q65VB3)
- Maricaulis maris (strain MCS10) (Caulobacter maris): gltX1 (Q0AR08), gltX2 (Q0APU9)
- Marinobacter nauticus (strain ATCC 700491 / DSM 11845 / VT8) (Marinobacter aquaeolei): gltX (A1U1V3)
- Marinomonas sp. (strain MWYL1): gltX (A6VZB3)
- Mesomycoplasma hyopneumoniae (strain 232) (Mycoplasma hyopneumoniae): gltX (Q601G1)
- Mesomycoplasma hyopneumoniae (strain 7448) (Mycoplasma hyopneumoniae): gltX (Q4A8M4)
- Mesomycoplasma hyopneumoniae (strain J / ATCC 25934 / NCTC 10110) (Mycoplasma hyopneumoniae): gltX (Q4AAJ3)
- Mesoplasma florum (strain ATCC 33453 / NBRC 100688 / NCTC 11704 / L1) (Acholeplasma florum): gltX (Q6F0G6)
- Mesorhizobium japonicum (strain LMG 29417 / CECT 9101 / MAFF 303099) (Mesorhizobium loti (strain MAFF 303099)): gltX1 (Q98MD0), gltX2 (Q98LZ1)
